MNXR145716: 5-methyltetrahydrofolate:NAD+ oxidoreductase

Reaction: NADH + (6R)-5,10-methylene-5,6,7,8-tetrahydrofolate + H(+) = (6S)-5-methyl-5,6,7,8-tetrahydrofolate + NAD(+)
Mass and charge balanced.
Compounds:
- NADH (MNXM10; chebi:57945), C21H27N7O14P2, charge -2, SMILES NC(=O)C1=CN([C@@H]2O[C@H](COP(=O)([O-])OP(=O)([O-])OC[C@H]3O[C@@H](N4C=NC5=C4N=CN=C5N)[C@H](O)[C@@H]3O)[C@@H](O)[C@H]2O)C=CC1
- (6R)-5,10-methylene-5,6,7,8-tetrahydrofolate (MNXM1102150; chebi:15636), C20H21N7O6, charge -2, SMILES NC1=NC2=C(C(=O)N1)N1CN(C3=CC=C(C(=O)N[C@@H](CCC(=O)[O-])C(=O)[O-])C=C3)C[C@H]1CN2
- H(+) (MNXM1; mnx:PROTON), H, charge 1, SMILES [H+]
- (6S)-5-methyl-5,6,7,8-tetrahydrofolate (MNXM1363963; chebi:18608), C20H23N7O6, charge -2, SMILES CN1C2=C(N=C(N)NC2=O)NC[C@@H]1CNC1=CC=C(C(=O)N[C@@H](CCC(=O)[O-])C(=O)[O-])C=C1
- NAD(+) (MNXM8; chebi:57540), C21H26N7O14P2, charge -1, SMILES NC(=O)C1=CC=C[N+]([C@@H]2O[C@H](COP(=O)([O-])OP(=O)([O-])OC[C@H]3O[C@@H](N4C=NC5=C4N=CN=C5N)[C@H](O)[C@@H]3O)[C@@H](O)[C@H]2O)=C1
EC numbers: 1.5.1.20 (methylenetetrahydrofolate reductase [NAD(P)H]); 1.5.1.54 (methylenetetrahydrofolate reductase (NADH))

The same reaction in each source database:
- BiGG MTHFO (5-methyltetrahydrofolate:NAD+ oxidoreductase): Nicotinamide adenine dinucleotide + 5-Methyltetrahydrofolate = H+ + 5,10-Methylenetetrahydrofolate + Nicotinamide adenine dinucleotide - reduced
- BiGG MTHFR2 (5,10-methylenetetrahydrofolate reductase (NADH)): 5-Methyltetrahydrofolate + Nicotinamide adenine dinucleotide = 2 H+ + 5,10-Methylenetetrahydrofolate + Nicotinamide adenine dinucleotide - reduced
- BiGG MTHFR2_1 (5,10-methylenetetrahydrofolate reductase (NADH)): 5-Methyltetrahydrofolate + Nicotinamide adenine dinucleotide = H+ + 5,10-Methylenetetrahydrofolate + Nicotinamide adenine dinucleotide - reduced
- KEGG R07168 (5-methyltetrahydrofolate:NAD+ oxidoreductase): 5-Methyltetrahydrofolate + NAD+ <=> 5,10-Methylenetetrahydrofolate + NADH + H+
- Rhea 19821: (6S)-5-methyl-5,6,7,8-tetrahydrofolate + NAD(+) = (6R)-5,10-methylene-5,6,7,8-tetrahydrofolate + NADH + H(+)
- SABIO-RK 9210: NAD+ + 5-Methyltetrahydrofolate = NADH + H+ + 5,10-Methylenetetrahydrofolate
- ModelSEED rxn04954 (5-methyltetrahydrofolate:NAD+ oxidoreductase; 5,10-CH2-H4folate reductase; 5,10-methylenetetrahydrofolate reductase; 5,10-methylenetetrahydrofolate reductase (FADH2); 5,10-methylenetetrahydrofolate reductase (NADH); 5,10-methylenetetrahydrofolate reductase (NADPH); 5,10-methylenetetrahydrofolate reductase (fadh); 5,10-methylenetetrahydrofolic acid reductase; 5,10-methylenetetrahydropteroylglutamate reductase; 5-10-methylenetetrahydrofolatereductase-NADH; 5-methyltetrahydrofolate:(acceptor) oxidoreductase (incorrect); 5-methyltetrahydrofolate:NAD(P)+ oxidoreductase; 5-methyltetrahydrofolate:NADP+ oxidoreductase; MetF; N5,10-methylenetetrahydrofolate reductase; N5,N10-methylenetetrahydrofolate reductase; R07168; methylenetetrahydrofolate (reduced nicotinamide adenine dinucleotide phosphate) reductase; methylenetetrahydrofolate (reduced riboflavin adenine dinucleotide) reductase; methylenetetrahydrofolate reductase; methylenetetrahydrofolate reductase (NADPH); methylenetetrahydrofolate reductase (NADPH2); methylenetetrahydrofolate reductase [NAD(P)H]; methylenetetrahydrofolic acid reductase): NAD + 5-Methyltetrahydrofolate = NADH + H+ + 5-10-Methylenetetrahydrofolate
- ModelSEED rxn17243 (methylenetetrahydrofolate reductase (NADPH2); 1.5.1.20-RXN.e; 5,10-CH2-H4folate reductase; 5,10-methylenetetrahydrofolate reductase; 5,10-methylenetetrahydrofolate reductase (FADH2); 5,10-methylenetetrahydrofolate reductase (NADH); 5,10-methylenetetrahydrofolate reductase (NADPH); 5,10-methylenetetrahydrofolate reductase (fadh); 5,10-methylenetetrahydrofolic acid reductase; 5,10-methylenetetrahydropteroylglutamate reductase; 5-10-methylenetetrahydrofolatereductase-NADH; 5-methyltetrahydrofolate:(acceptor) oxidoreductase (incorrect); 5-methyltetrahydrofolate:NAD(P)+ oxidoreductase; 5-methyltetrahydrofolate:NAD+ oxidoreductase; 5-methyltetrahydrofolate:NADP+ oxidoreductase; MetF; N5,10-methylenetetrahydrofolate reductase; N5,N10-methylenetetrahydrofolate reductase; methylenetetrahydrofolate (reduced nicotinamide adenine dinucleotide phosphate) reductase; methylenetetrahydrofolate (reduced riboflavin adenine dinucleotide) reductase; methylenetetrahydrofolate reductase; methylenetetrahydrofolate reductase (NADPH); methylenetetrahydrofolate reductase [NAD(P)H]; methylenetetrahydrofolic acid reductase): NAD + 5-Methyltetrahydrofolate = NADH + H+ + 5-10-Methylenetetrahydrofolate
- ModelSEED rxn35346 (5-methyltetrahydrofolate:NAD+ oxidoreductase; 5,10-CH2-H4folate reductase; 5,10-methylenetetrahydrofolate reductase; 5,10-methylenetetrahydrofolate reductase (FADH2); 5,10-methylenetetrahydrofolate reductase (NADH); 5,10-methylenetetrahydrofolate reductase (NADPH); 5,10-methylenetetrahydrofolate reductase (fadh); 5,10-methylenetetrahydrofolic acid reductase; 5,10-methylenetetrahydropteroylglutamate reductase; 5-10-methylenetetrahydrofolatereductase-NADH; 5-methyltetrahydrofolate:(acceptor) oxidoreductase (incorrect); 5-methyltetrahydrofolate:NAD(P)+ oxidoreductase; 5-methyltetrahydrofolate:NADP+ oxidoreductase; MetF; N5,10-methylenetetrahydrofolate reductase; N5,N10-methylenetetrahydrofolate reductase; R_MTHFO; methylenetetrahydrofolate (reduced nicotinamide adenine dinucleotide phosphate) reductase; methylenetetrahydrofolate (reduced riboflavin adenine dinucleotide) reductase; methylenetetrahydrofolate reductase; methylenetetrahydrofolate reductase (NADPH); methylenetetrahydrofolate reductase (NADPH2); methylenetetrahydrofolate reductase [NAD(P)H]; methylenetetrahydrofolic acid reductase): NADH + H+ + 5-10-Methylenetetrahydrofolate = NAD + 5-Methyltetrahydrofolate
